Pathway figure: GSL biosynthetic and catabolic pathways and GalA1–3 biosynthetic enzymatic pathways
Paper: Implications for invariant natural killer T cell ligands due to the restricted presence of isoglobotrihexosylceramide in mammals. Anneliese O. Speak, et al. Proc Natl Acad Sci U S A. 2007 Apr 3;104(14):5971-5976. PMC1851601, F1
Possible Homo sapiens genes, matched automatically to the figure's text: A3GALT2, A4GALT, CTSA

Caption: GSL biosynthetic and catabolic pathways and Galα1–3 biosynthetic enzymatic pathways. (a) Synthetic pathway of GSLs from ceramide with the full structures of the globo- and isoglobo-series GSLs. (b) Catabolic pathways of the globo- and isoglobo-series GSLs with the catabolic enzymes and the relevant lysosomal storage disorders highlighted. (c) The three different enzymes responsible for the addition of galactose in an α1–3 linkage are shown. R, glycoprotein or GSL.
